Reaction: NADH (MNXM10) + L-ribulose (MNXM1371689) + H(+) (MNXM1) = L-arabinitol (MNXM740330) + NAD(+) (MNXM8)
Mass and charge balanced.
Compounds:
- NADH (MNXM10; chebi:57945), C21H27N7O14P2, charge -2, SMILES NC(=O)C1=CN([C@@H]2O[C@H](COP(=O)([O-])OP(=O)([O-])OC[C@H]3O[C@@H](N4C=NC5=C4N=CN=C5N)[C@H](O)[C@@H]3O)[C@@H](O)[C@H]2O)C=CC1
- L-ribulose (MNXM1371689; chebi:16880), C5H10O5, charge 0, SMILES O=C(CO)[C@@H](O)[C@@H](O)CO
- H(+) (MNXM1; mnx:PROTON), H, charge 1, SMILES [H+]
- L-arabinitol (MNXM740330; chebi:18403), C5H12O5, charge 0, SMILES OC[C@H](O)C(O)[C@@H](O)CO
- NAD(+) (MNXM8; chebi:57540), C21H26N7O14P2, charge -1, SMILES NC(=O)C1=CC=C[N+]([C@@H]2O[C@H](COP(=O)([O-])OP(=O)([O-])OC[C@H]3O[C@@H](N4C=NC5=C4N=CN=C5N)[C@H](O)[C@@H]3O)[C@@H](O)[C@H]2O)=C1

The same reaction in each source database:
- MetaCyc: L-arabinitol + NAD+ = L-ribulose + NADH + H+
- Rhea: L-arabinitol + NAD(+) = L-ribulose + NADH + H(+)
- SABIO-RK: NAD+ + L-Arabitol = NADH + H+ + L-Ribulose

Names: L-arabinitol 2-dehydrogenase; L-iditol 2-dehydrogenase
EC numbers: 1.1.1.13 (L-arabinitol 2-dehydrogenase); 1.1.1.14 (L-iditol 2-dehydrogenase)
Source identifiers: MetaCyc 1.1.1.13-RXN, Rhea 21356, SABIO-RK 2375
MetaNetX MNXR197845
